Regulon: T-box(Phe) regulon
Species: Lactobacillus reuteri JCM 1112
Database: RegPrecise 3
Biological process: Amino acid metabolism
Effector: Phe-tRNA
Regulator family: RF00230
Regulog: T-box(Phe) - Lactobacillaceae
Regulator type: RNA regulatory element
Size: 2 genes in 1 operons
Method: comparative genomics reconstruction; positions are relative to the first gene's start codon

Regulated operons:
Operon pheS-pheT
  Element: ATTAAAAGCGATGAT... at -246 (score 95.6)
  pheS (LAR_1151): Phenylalanyl-tRNA synthetase alpha chain (EC 6.1.1.20)
  pheT (LAR_1150): Phenylalanyl-tRNA synthetase beta chain (EC 6.1.1.20)
